Protein: HTR6 (5-hydroxytryptamine receptor 6)
Species: Homo sapiens
Database: PhosphoSitePlus regulatory sites
Protein type: GPCR, family 1; Membrane protein, integral; Membrane protein, multi-pass; Receptor, GPCR
UniProt: P50406

Modified sites with a known effect (1):
- S350 phosphorylation: ERQASLAsPSLRTSH | function: molecular association, regulation; activity, inhibited; enzymatic activity, induced | process: cell growth, induced | protein binding: GRIN1 (disrupted) | note: induces Cdc42 activity further enhancing neurite growth | PMID 32047117
